One subsystem of Irani2015 - Genome-scale metabolic model of P.pastoris N-glycosylation (BioModels BIOMD0000001096), a genome-scale metabolic model of Komagataella pastoris: 43 reactions and 23 genes.

1. sn-Glycerol-3-phosphate:NAD+ 2-oxidoreductase
   Glycerone phosphate_C3H7O6P + NADH_C21H29N7O14P2 + H+_H => NAD+_C21H27N7O14P2 + sn-Glycerol 3-phosphate_C3H9O6P  (cytosol)
   Genes: PAS_chr2-2_0111

2. CDP-diacylglycerol:sn-glycerol-3-phosphate 3-phosphatidyltransferase
   sn-Glycerol 3-phosphate_C3H9O6P + CDP-diacylglycerol_C14H19N3O15P2R2 => CMP_C9H14N3O8P + Phosphatidylglycerophosphate_C8H14O13P2R2  (cytosol)
   Genes: PAS_chr1-3_0238

3. CDP-diacylglycerol:L-serine 3-phosphatidyltransferase
   L-Serine_C3H7NO3 + CDP-diacylglycerol_C14H19N3O15P2R2 <=> CMP_C9H14N3O8P + Phosphatidylserine_C8H12NO10PR2  (cytosol)
   Genes: PAS_chr1-1_0420

4. Phsophatidyl-L-serine carboxy-lyase
   Phosphatidylserine_C8H12NO10PR2 => CO2_CO2 + Phosphatidylethanolamine_C7H12NO8PR2  (cytosol)
   Genes: PAS_chr1-4_0019

5. S-Adenosyl-L-methionine:phosphatidylethanolamine N-methyltransferase
   S-Adenosyl-L-methionine_C15H22N6O5S + Phosphatidylethanolamine_C7H12NO8PR2 => S-Adenosyl-L-homocysteine_C14H20N6O5S + Phosphatidyl-N-methylethanolamine_C8H14NO8PR2  (cytosol)
   Genes: PAS_chr1-4_0093

6. S-Adenosyl-L-methionine:phosphatidylethanolamine N-methyltransferase
   S-Adenosyl-L-methionine_C15H22N6O5S + Phosphatidyl-N-methylethanolamine_C8H14NO8PR2 => S-Adenosyl-L-homocysteine_C14H20N6O5S + Phosphatidyl-N-dimethylethanolamine_C9H16NO8PR2  (cytosol)
   Genes: PAS_chr1-4_0093

7. S-Adenosyl-L-methionine:phosphatidyl-N-methylethanolamine N-methyltransferase
   S-Adenosyl-L-methionine_C15H22N6O5S + Phosphatidyl-N-dimethylethanolamine_C9H16NO8PR2 => S-Adenosyl-L-homocysteine_C14H20N6O5S + Phosphatidylcholine_C10H18NO8PR2  (cytosol)
   Genes: PAS_chr1-4_0093

8. 1-Acyl-sn-glycero-3-phosphocholine acylhydrolase
   H2O_H2O + Phosphatidylcholine_C10H18NO8PR2 => 0.1265 (9Z,12Z,15Z)-Octadecatrienoic acid_C18H30O2 + 0.167 Hexadecanoic acid_C16H32O2 + 0.0305 Octadecanoic acid_C18H36O2 + 0.3415 (9Z)-Octadecenoic acid_C18H34O2 + 0.293 (9Z,12Z)-Octadecadienoic acid_C18H32O2 + 1-Acyl-sn-glycero-3-phosphocholine_C9H20NO7PR + 0.0415 (9Z)-hexadecenoic acid  (cytosol)
   Genes: PAS_chr4_0153

9. Acyl-CoA:1-acyl-sn-glycero-3-phosphocholine O-acyltransferase
   0.167 Palmitoyl-CoA_C37H66N7O17P3S + 0.3415 (9Z)-Octadecenoyl-CoA_C39H68N7O17P3S + 0.293 (9Z,12Z)-Octadecadienoyl-CoA_C39H66N7O17P3S + 0.1265 (9Z,12Z,15Z)-Octadecatrienoyl-CoA_C39H64N7O17P3S + 0.0305 Stearoyl-CoA_C39H70N7O17P3S + 1-Acyl-sn-glycero-3-phosphocholine_C9H20NO7PR + 0.0415 (9Z)-hexadecenoyl-CoA => CoA_C21H36N7O16P3S + Phosphatidylcholine_C10H18NO8PR2  (cytosol)
   Genes: PAS_chr3_0271

10. acyl-CoA:1-acyl-sn-glycero-3-phosphoglycerol O-acyltransferase
   0.167 Palmitoyl-CoA_C37H66N7O17P3S + 0.3415 (9Z)-Octadecenoyl-CoA_C39H68N7O17P3S + 0.293 (9Z,12Z)-Octadecadienoyl-CoA_C39H66N7O17P3S + 0.1265 (9Z,12Z,15Z)-Octadecatrienoyl-CoA_C39H64N7O17P3S + 0.0305 Stearoyl-CoA_C39H70N7O17P3S + 1-Acyl-sn-glycero-3-phosphoglycerol_C7H14O9PR + 0.0415 (9Z)-hexadecenoyl-CoA <=> CoA_C21H36N7O16P3S + Phosphatidylglycerol_C8H13O10PR2  (cytosol)

11. CDP-diacylglycerol:phosphatidylglycerol 3-phosphatidyltransferase
   CDP-diacylglycerol_C14H19N3O15P2R2 + Phosphatidylglycerol_C8H13O10PR2 => CMP_C9H14N3O8P + Cardiolipin_C13H18O17P2R4  (cytosol)
   Genes: PAS_chr3_0570

12. cardiolipin acylhydrolase
   H2O_H2O + Cardiolipin_C13H18O17P2R4 => 0.1265 (9Z,12Z,15Z)-Octadecatrienoic acid_C18H30O2 + 0.167 Hexadecanoic acid_C16H32O2 + 0.0305 Octadecanoic acid_C18H36O2 + 0.3415 (9Z)-Octadecenoic acid_C18H34O2 + 0.293 (9Z,12Z)-Octadecadienoic acid_C18H32O2 + Monolysocardiolipin_C12H19O16P2R3 + 0.0415 (9Z)-hexadecenoic acid  (cytosol)
   Genes: PAS_chr2-1_0786

13. monolysocardiolipin acyltransferase
   0.167 Palmitoyl-CoA_C37H66N7O17P3S + 0.3415 (9Z)-Octadecenoyl-CoA_C39H68N7O17P3S + 0.293 (9Z,12Z)-Octadecadienoyl-CoA_C39H66N7O17P3S + 0.1265 (9Z,12Z,15Z)-Octadecatrienoyl-CoA_C39H64N7O17P3S + 0.0305 Stearoyl-CoA_C39H70N7O17P3S + Monolysocardiolipin_C12H19O16P2R3 + 0.0415 (9Z)-hexadecenoyl-CoA => CoA_C21H36N7O16P3S + Cardiolipin_C13H18O17P2R4  (cytosol)
   Genes: PAS_chr3_0845

14. Phosphatidylglycerol cholinephosphohydrolase
   H2O_H2O + Phosphatidylglycerol_C8H13O10PR2 => sn-Glycerol 3-phosphate_C3H9O6P + 1,2-Diacyl-sn-glycerol_C5H6O5R2  (cytosol)
   Genes: PAS_chr4_0700

15. 1-acyl-sn-glycero-3-phosphoglycerol O-acyltransferase
   sn-Glycerol 3-phosphate_C3H9O6P + 1-Acyl-sn-glycerol 3-phosphate_C4H8O7PR => Orthophosphate_H3O4P + 1-Acyl-sn-glycero-3-phosphoglycerol_C7H14O9PR  (cytosol)

16. CDPethanolamine:1,2-diacylglycerol ethanolaminephosphotransferase
   1,2-Diacyl-sn-glycerol_C5H6O5R2 + CDP-ethanolamine_C11H20N4O11P2 => CMP_C9H14N3O8P + Phosphatidylethanolamine_C7H12NO8PR2  (cytosol)
   Genes: PAS_chr2-2_0357

17. Phosphatidylethanolamine 2-acylhydrolase
   H2O_H2O + Phosphatidylethanolamine_C7H12NO8PR2 => 0.1265 (9Z,12Z,15Z)-Octadecatrienoic acid_C18H30O2 + 0.167 Hexadecanoic acid_C16H32O2 + 0.0305 Octadecanoic acid_C18H36O2 + 0.3415 (9Z)-Octadecenoic acid_C18H34O2 + 0.293 (9Z,12Z)-Octadecadienoic acid_C18H32O2 + 1-Acyl-sn-glycero-3-phosphoethanolamine_C6H13NO7PR + 0.0415 (9Z)-hexadecenoic acid  (cytosol)
   Genes: PAS_chr4_0153

18. Acyl-CoA:1-acyl-sn-glycero-3-phosphoethanolamine O-acyltransferase
   0.167 Palmitoyl-CoA_C37H66N7O17P3S + 0.3415 (9Z)-Octadecenoyl-CoA_C39H68N7O17P3S + 0.293 (9Z,12Z)-Octadecadienoyl-CoA_C39H66N7O17P3S + 0.1265 (9Z,12Z,15Z)-Octadecatrienoyl-CoA_C39H64N7O17P3S + 0.0305 Stearoyl-CoA_C39H70N7O17P3S + 1-Acyl-sn-glycero-3-phosphoethanolamine_C6H13NO7PR + 0.0415 (9Z)-hexadecenoyl-CoA => CoA_C21H36N7O16P3S + Phosphatidylethanolamine_C7H12NO8PR2  (cytosol)
   Genes: PAS_chr3_0271

19. Phosphatidylethanolamine ethanolaminephosphohydrolase
   H2O_H2O + Phosphatidylethanolamine_C7H12NO8PR2 => Ethanolamine phosphate_C2H8NO4P + 1,2-Diacyl-sn-glycerol_C5H6O5R2  (cytosol)
   Genes: PAS_chr4_0700

20. CTP:ethanolamine-phosphate cytidylyltransferase
   CTP_C9H16N3O14P3 + Ethanolamine phosphate_C2H8NO4P => Diphosphate_H4O7P2 + CDP-ethanolamine_C11H20N4O11P2  (cytosol)
   Genes: PAS_chr4_0408

21. CTP:phosphatidate cytidyltransferase
   CTP_C9H16N3O14P3 + 1,2-Diacyl-sn-glycerol 3-phosphate_C5H7O8PR2 <=> Diphosphate_H4O7P2 + CDP-diacylglycerol_C14H19N3O15P2R2  (cytosol)
   Genes: PAS_chr2-2_0044

22. CDP-choline:1,2-diacyl-sn-glycerol cholinephosphotransferase
   1,2-Diacyl-sn-glycerol_C5H6O5R2 + CDP-choline_C14H26N4O11P2 => CMP_C9H14N3O8P + Phosphatidylcholine_C10H18NO8PR2  (cytosol)

23. Phosphatidylcholine cholinephosphohydrolase
   H2O_H2O + Phosphatidylcholine_C10H18NO8PR2 => 1,2-Diacyl-sn-glycerol_C5H6O5R2 + Choline phosphate_C5H15NO4P  (cytosol)
   Genes: PAS_chr4_0700

24. 1-Phosphatidyl-D-myo-inositol inositolphosphohydrolase
   H2O_H2O + 1-Phosphatidyl-D-myo-inositol_C11H17O13PR2 <=> 1,2-Diacyl-sn-glycerol_C5H6O5R2 + Inositol 1-phosphate_C6H13O9P  (cytosol)
   Genes: PAS_chr4_0700

25. S-adenosyl-L-methionine:1,2-diacyl-sn-glycerol 3-amino-3-carboxypropyltransferase
   S-Adenosyl-L-methionine_C15H22N6O5S + 1,2-Diacyl-sn-glycerol_C5H6O5R2 => 5'-Methylthioadenosine_C11H15N5O3S + Diacylglycerylhomoserine_C9H13NO7R2  (cytosol)
   Genes: PAS_chr2-2_0286

26. CTP:choline-phosphate cytidylyltransferase
   CTP_C9H16N3O14P3 + Choline phosphate_C5H15NO4P => Diphosphate_H4O7P2 + CDP-choline_C14H26N4O11P2  (cytosol)
   Genes: PAS_chr2-2_0401

27. Phosphatidylcholine phosphatidohydrolase
   H2O_H2O + Phosphatidylcholine_C10H18NO8PR2 => Choline_C5H14NO + 1,2-Diacyl-sn-glycerol 3-phosphate_C5H7O8PR2  (cytosol)
   Genes: PAS_chr3_0646

28. ATP:choline phosphotransferase
   ATP_C10H16N5O13P3 + Choline_C5H14NO => ADP_C10H15N5O10P2 + Choline phosphate_C5H15NO4P  (cytosol)
   Genes: PAS_chr1-4_0390

29. 1,2-Diacyl-sn-glycerol 3-phosphate phosphohydrolase
   H2O_H2O + 1,2-Diacyl-sn-glycerol 3-phosphate_C5H7O8PR2 => Orthophosphate_H3O4P + 1,2-Diacyl-sn-glycerol_C5H6O5R2  (cytosol)

30. Phosphatidylethanolamine phosphatidohydrolase
   H2O_H2O + Phosphatidylethanolamine_C7H12NO8PR2 => Ethanolamine_C2H7NO + 1,2-Diacyl-sn-glycerol 3-phosphate_C5H7O8PR2  (cytosol)
   Genes: PAS_chr3_0646

31. ATP:ethanolamine O-phosphotransferase
   ATP_C10H16N5O13P3 + Ethanolamine_C2H7NO => ADP_C10H15N5O10P2 + Ethanolamine phosphate_C2H8NO4P  (cytosol)
   Genes: PAS_chr1-4_0390

32. 1-Acyl-sn-glycero-3-phosphoethanolamine aldehydohydrolase
   H2O_H2O + 1-Acyl-sn-glycero-3-phosphoethanolamine_C6H13NO7PR => 0.1265 (9Z,12Z,15Z)-Octadecatrienoic acid_C18H30O2 + 0.167 Hexadecanoic acid_C16H32O2 + 0.0305 Octadecanoic acid_C18H36O2 + 0.3415 (9Z)-Octadecenoic acid_C18H34O2 + 0.293 (9Z,12Z)-Octadecadienoic acid_C18H32O2 + sn-glycero-3-Phosphoethanolamine_C5H14NO6P + 0.0415 (9Z)-hexadecenoic acid  (cytosol)
   Genes: PAS_chr4_0153

33. sn-Glycero-3-phosphoethanolamine glycerophosphohydrolase
   H2O_H2O + sn-glycero-3-Phosphoethanolamine_C5H14NO6P => Ethanolamine_C2H7NO + sn-Glycerol 3-phosphate_C3H9O6P  (cytosol)
   Genes: PAS_chr3_0305

34. 1-Acyl-sn-glycero-3-phosphocholine acylhydrolase
   H2O_H2O + 1-Acyl-sn-glycero-3-phosphocholine_C9H20NO7PR => 0.1265 (9Z,12Z,15Z)-Octadecatrienoic acid_C18H30O2 + 0.167 Hexadecanoic acid_C16H32O2 + 0.0305 Octadecanoic acid_C18H36O2 + 0.3415 (9Z)-Octadecenoic acid_C18H34O2 + 0.293 (9Z,12Z)-Octadecadienoic acid_C18H32O2 + sn-glycero-3-Phosphocholine_C8H21NO6P + 0.0415 (9Z)-hexadecenoic acid  (cytosol)

35. sn-Glycero-3-phosphocholine glycerophosphohydrolase
   H2O_H2O + sn-glycero-3-Phosphocholine_C8H21NO6P => Choline_C5H14NO + sn-Glycerol 3-phosphate_C3H9O6P  (cytosol)
   Genes: PAS_chr3_0305

36. Phosphatidylglycerophosphate phosphohydrolase
   H2O_H2O + Phosphatidylglycerophosphate_C8H14O13P2R2 => Orthophosphate_H3O4P + Phosphatidylglycerol_C8H13O10PR2  (cytosol)

37. Acyl-CoA:glycerone-phosphate O-acyltransferase
   Glycerone phosphate_C3H7O6P + 0.167 Palmitoyl-CoA_C37H66N7O17P3S + 0.3415 (9Z)-Octadecenoyl-CoA_C39H68N7O17P3S + 0.293 (9Z,12Z)-Octadecadienoyl-CoA_C39H66N7O17P3S + 0.1265 (9Z,12Z,15Z)-Octadecatrienoyl-CoA_C39H64N7O17P3S + 0.0305 Stearoyl-CoA_C39H70N7O17P3S + 0.0415 (9Z)-hexadecenoyl-CoA => CoA_C21H36N7O16P3S + Acylglycerone phosphate_C4H6O7PR  (cytosol)
   Genes: (PAS_chr1-3_0081) or (PAS_chr3_0073)

38. 1-acylglycerone phosphate reductase
   H+_H + NADPH_C21H30N7O17P3 + Acylglycerone phosphate_C4H6O7PR => NADP+_C21H28N7O17P3 + 1-Acyl-sn-glycerol 3-phosphate_C4H8O7PR  (cytosol)

39. Phsophatidyl-L-serine carboxy-lyase
   Phosphatidylserine_C8H12NO10PR2 => Phosphatidylethanolamine_C7H12NO8PR2 + CO2_CO2  (golgi)
   Genes: PAS_chr3_1127

40. Phsophatidyl-L-serine carboxy-lyase
   Phosphatidylserine_C8H12NO10PR2 => Phosphatidylethanolamine_C7H12NO8PR2 + CO2_CO2  (vacuole)
   Genes: PAS_chr3_1127

41. Phsophatidyl-L-serine carboxy-lyase
   Phosphatidylserine_C8H12NO10PR2 => CO2_CO2 + Phosphatidylethanolamine_C7H12NO8PR2  (mitochondrion)
   Genes: PAS_chr1-4_0019

42. sn-Glycerol-3-phosphate:NAD+ 2-oxidoreductase
   H+_H + NADH_C21H29N7O14P2 + Glycerone phosphate_C3H7O6P => NAD+_C21H27N7O14P2 + sn-Glycerol 3-phosphate_C3H9O6P  (mitochondrion)
   Genes: PAS_chr2-2_0111

43. sn-Glycerol-3-phosphate:(acceptor) 2-oxidoreductase
   FAD_C27H33N9O15P2 + sn-Glycerol 3-phosphate_C3H9O6P => FADH2_C27H35N9O15P2 + Glycerone phosphate_C3H7O6P  (mitochondrion)
   Genes: PAS_chr3_0579

Subsystem: Glycerophospholipid metabolism